Relations of Homo sapiens uridine 5'-monophosphate(2-) in HumanCyc, through Pathway Commons
The pairs below are inferred automatically from reactions and complexes. Any citations are for those, not for the pair itself.

uridine 5'-monophosphate(2-) is produced from UDP-N-acetyl-alpha-D-glucosamine(2-) [PMID 9451016, 12872255, 22742743]; UDP-sugar; UTP(4-) [PMID 15652174, 16752921, 17095758]; dolichyl phosphate.
uridine 5'-monophosphate(2-) is used to produce 5-O-phosphonato-alpha-D-ribofuranosyl diphosphate(5-); uracil.
uridine 5'-monophosphate(2-) reacts with diphosphoric acid.